One subsystem of Recon3D flux-consistent model, a genome-scale metabolic model of Homo sapiens, version 3.01: 242 reactions and 37 genes (part 1 of 2).

reaction | equation | compartment | EC | gene rule | PMID
Hydroxymethylglutaryl Coenzyme A Synthase (Ir) | H2O + Acetyl Coenzyme A + Acetoacetyl Coenzyme A → H+ + CoA + Hydroxymethylglutaryl Coenzyme A | cytosol | 4.1.3.5 | HMGCS1 or HMGCS1 | 1358203
(R)-Mevalonate:NADP+ Oxidoreductase (Coa Acylating) | 2 NADP+ + CoA + (R)-Mevalonate ⇌ 2 H+ + 2 NADPH + Hydroxymethylglutaryl Coenzyme A | cytosol | 1.1.1.34 | HMGCR | 10698924, 11108725, 12454262, 3745272, 3883347
Hydroxymethylglutaryl Coenzyme A Lyase | Hydroxymethylglutaryl Coenzyme A → Acetyl Coenzyme A + Acetoacetate | peroxisome | 4.1.3.4 | HMGCL | 11111079
Acetyl Coenzyme A C-Acetyltransferase | 2 Acetyl Coenzyme A → CoA + Acetoacetyl Coenzyme A | peroxisome | 2.3.1.9 | KRT17 | 11108725
(S)-3-Hydroxy-3-Methylglutaryl Coenzyme A Acetoacetyl Coenzyme A-Lyase (Coa-Acetylating) Synthesis And Degradation of Ketone Bodies Valine, Leucine And Isoleucine Degradation | H+ + CoA + Hydroxymethylglutaryl Coenzyme A ⇌ Acetyl Coenzyme A + Acetoacetyl Coenzyme A + H2O | peroxisome | 2.3.3.10 | HMGCS1 | 11087424, 11108725, 1358203, 7893153
Cholesterol Monooxygenase | Oxygen + H+ + NADPH + Cholesterol → H2O + NADP+ + 20-Hydroxycholesterol | mitochondrion | 1.14.15.6 | - | 1525048
Squalene Synthase | H+ + NADPH + 2 Farnesyl Diphosphate → NADP+ + 2 Diphosphate + Squalene | endoplasmic reticulum | 2.5.1.21 | FDFT1 | 1318747
Squalene Epoxidase, Endoplasmic Reticular (NADP) | Oxygen + H+ + NADPH + Squalene → H2O + NADP+ + Squalene 2,3-Epoxide | endoplasmic reticulum | 1.14.99.7 | SQLE | 1964954
Lanosterol Synthase | Squalene 2,3-Epoxide → Lanosterol | endoplasmic reticulum | 5.4.99.7 | LSS | 17925399, 17925400, 18830876, 18830877
Lanosterol, NADPH:Oxygen Oxidoreductase (14-Methyl Cleaving) | 3 Oxygen + 2 H+ + 3 NADPH + Lanosterol → 4 H2O + 3 NADP+ + 4,4-Dimethyl-5Alpha-Cholesta-8,14,24-Trien-3Beta-Ol + Formate | endoplasmic reticulum | 1.14.13.70 | CYP51A1 | 11969204, 7946524
C-14 Sterol Reductase | H+ + NADPH + 4,4-Dimethyl-5Alpha-Cholesta-8,14,24-Trien-3Beta-Ol → NADP+ + 14-Demethyllanosterol | endoplasmic reticulum | 1.3.1.70 | TM7SF2 | 16784888
C-4 Sterol Methyl Oxidase (4, 4-Dimethylzymosterol) | 3 Oxygen + 3 H+ + 3 NADPH + 14-Demethyllanosterol → 4 H2O + 3 NADP+ + 4Alpha-Methylzymosterol-4-Carboxylate | endoplasmic reticulum | 4.2.1.17 | MSMO1 | -
C-3 Sterol Dehydrogenase (4-Methylzymosterol) | NADP+ + 4Alpha-Methylzymosterol-4-Carboxylate → H+ + NADPH + CO2 + 3-Keto-4-Methylzymosterol | endoplasmic reticulum | - | NSDHL | 10710235, 14506130
C-4 Methyl Sterol Oxidase | Oxygen + NADP+ + 3-Keto-4-Methylzymosterol → H+ + NADPH + CO2 + Zymosterol Intermediate 2 | endoplasmic reticulum | - | NSDHL | -
C-3 Sterol Keto Reductase (Zymosterol) | H+ + NADPH + Zymosterol Intermediate 2 → NADP+ + Zymosterol | endoplasmic reticulum | 4.2.1.17 | HSD17B4 | 12829805
24-Dehydrocholesterol Reductase [Precursor] | Zymosterol + FADH2 → FAD + Cholesta-8(9)-En-3Beta-Ol | endoplasmic reticulum | - | DHCR24 | 17984220, 19520779, 19520780
3-Beta-Hydroxysteroid-Delta (8), Delta (7)-Isomerase | Cholesta-8(9)-En-3Beta-Ol → 5Alpha-Cholest-7-En-3Beta-Ol | endoplasmic reticulum | 5.3.3.5 | EBP | 10391219
Lathosterol Oxidase | Oxygen + H+ + NADPH + 5Alpha-Cholest-7-En-3Beta-Ol → Cholesta-5,7-Dien-3Beta-Ol + 2 H2O + NADP+ | endoplasmic reticulum | 1.14.21.6 | SC5D or CYP7A1 | 10344195
7-Dehydrocholesterol Reductase | Cholesta-5,7-Dien-3Beta-Ol + H+ + NADPH → NADP+ + Cholesterol | endoplasmic reticulum | 1.3.1.21 | DHCR7 | 15670717
Acyl Coenzyme A:Cholesterol O-Acyltransferase | Cholesterol + Lauroyl Coenzyme A → CoA + Cholest-5-En-3Beta-Yl Dodecanoate | endoplasmic reticulum | 2.3.1.26 | SOAT1 or SOAT2 | -
Steryl-Ester Acylhydrolase | H2O + Cholest-5-En-3Beta-Yl Dodecanoate → H+ + Cholesterol + Dodecanoic Acid | endoplasmic reticulum | 3.1.1.13 | LIPA or CEL | -
Acyl Coenzyme A:Cholesterol O-Acyltransferase | Cholesterol + Tridecanoyl Coenzyme A → CoA + Cholesterol-Ester-Tridec | endoplasmic reticulum | 2.3.1.26 | SOAT1 or SOAT2 | -
Steryl-Ester Acylhydrolase | H2O + Cholesterol-Ester-Tridec → H+ + Cholesterol + Tridecanoic Acid | endoplasmic reticulum | 3.1.1.13 | LIPA or CEL | -
Acyl Coenzyme A:Cholesterol O-Acyltransferase | Cholesterol + Myristoyl Coenzyme A → CoA + Cholest-5-En-3Beta-Yl Tetradecanoate | endoplasmic reticulum | 2.3.1.26 | SOAT1 or SOAT2 | -
Steryl-Ester Acylhydrolase | H2O + Cholest-5-En-3Beta-Yl Tetradecanoate → H+ + Cholesterol + Tetradecanoic Acid | endoplasmic reticulum | 3.1.1.13 | LIPA or CEL | -
Acyl Coenzyme A:Cholesterol O-Acyltransferase | Cholesterol + 9E-Tetradecenoyl Coenzyme A → CoA + Cholest-5-En-3B-Yl (9Z-Tetradecenoate) | endoplasmic reticulum | 2.3.1.26 | SOAT1 or SOAT2 | -
Steryl-Ester Acylhydrolase | H2O + Cholest-5-En-3B-Yl (9Z-Tetradecenoate) → H+ + Cholesterol + 9E-Tetradecenoic Acid (N-C14:1) | endoplasmic reticulum | 3.1.1.13 | LIPA or CEL | -
Acyl Coenzyme A:Cholesterol O-Acyltransferase | Cholesterol + Cis-Myrist-7-Enoyl Coenzyme A → CoA + Cholesterol-Ester-7-Tetrade | endoplasmic reticulum | 2.3.1.26 | SOAT1 or SOAT2 | -
Steryl-Ester Acylhydrolase | H2O + Cholesterol-Ester-7-Tetrade → H+ + Cholesterol + 7Z-Tetradecenoic Acid | endoplasmic reticulum | 3.1.1.13 | LIPA or CEL | -
Acyl Coenzyme A:Cholesterol O-Acyltransferase | Cholesterol + 5Z-Tetradecenoyl Coenzyme A → CoA + Cholesterol-Ester-5-Tetra | endoplasmic reticulum | 2.3.1.26 | SOAT1 or SOAT2 | -
Steryl-Ester Acylhydrolase | H2O + Cholesterol-Ester-5-Tetra → H+ + Cholesterol + 5Z-Tetradecenoic Acid | endoplasmic reticulum | 3.1.1.13 | LIPA or CEL | -
Acyl Coenzyme A:Cholesterol O-Acyltransferase | Cholesterol + Pentadecanoyl Coenzyme A → CoA + Cholest-5-En-3B-Yl (Pentadecanoate) | endoplasmic reticulum | 2.3.1.26 | SOAT1 or SOAT2 | -
Steryl-Ester Acylhydrolase | H2O + Cholest-5-En-3B-Yl (Pentadecanoate) → H+ + Cholesterol + Pentadecanoic Acid | endoplasmic reticulum | 3.1.1.13 | LIPA or CEL | -
Acyl Coenzyme A:Cholesterol O-Acyltransferase | Cholesterol + 7Z-Hexadecenoyl Coenzyme A → CoA + Cholesterol-Ester-7-Hexa | endoplasmic reticulum | 2.3.1.26 | SOAT1 or SOAT2 | -
Steryl-Ester Acylhydrolase | H2O + Cholesterol-Ester-7-Hexa → H+ + Cholesterol + 7Z-Hexadecenoic Acid | endoplasmic reticulum | 3.1.1.13 | LIPA or CEL | -
Acyl Coenzyme A:Cholesterol O-Acyltransferase | Cholesterol + Heptadecanoyl Coenzyme A → CoA + Cholest-5-En-3B-Yl (Heptadecanoate) | endoplasmic reticulum | 2.3.1.26 | SOAT1 or SOAT2 | -
Steryl-Ester Acylhydrolase | H2O + Cholest-5-En-3B-Yl (Heptadecanoate) → H+ + Cholesterol + Margaric Acid | endoplasmic reticulum | 3.1.1.13 | LIPA or CEL | -
Acyl Coenzyme A:Cholesterol O-Acyltransferase | Cholesterol + 10Z-Heptadecenoyl Coenzyme A → CoA + Cholest-5-En-3B-Yl (9Z-Heptadecenoate) | endoplasmic reticulum | 2.3.1.26 | SOAT1 or SOAT2 | -
Steryl-Ester Acylhydrolase | H2O + Cholest-5-En-3B-Yl (9Z-Heptadecenoate) → H+ + Cholesterol + 10Z-Heptadecenoic Acid | endoplasmic reticulum | 3.1.1.13 | LIPA or CEL | -
Acyl Coenzyme A:Cholesterol O-Acyltransferase | Cholesterol + 9Z-Heptadecenoyl Coenzyme A → CoA + Cholesterol-Ester-9-Heptade | endoplasmic reticulum | 2.3.1.26 | SOAT1 or SOAT2 | -
Steryl-Ester Acylhydrolase | H2O + Cholesterol-Ester-9-Heptade → H+ + Cholesterol + 9Z-Heptadecenoic Acid | endoplasmic reticulum | 3.1.1.13 | LIPA or CEL | -
Acyl Coenzyme A:Cholesterol O-Acyltransferase | Cholesterol + 13Z-Octadecenoyl Coenzyme A → CoA + Cholesterol-Ester-13-Octade | endoplasmic reticulum | 2.3.1.26 | SOAT1 or SOAT2 | -
Steryl-Ester Acylhydrolase | H2O + Cholesterol-Ester-13-Octade → H+ + Cholesterol + 13Z-Octadecenoic Acid | endoplasmic reticulum | 3.1.1.13 | LIPA or CEL | -
Acyl Coenzyme A:Cholesterol O-Acyltransferase | Cholesterol + 11Z-Octadecenoyl Coenzyme A → CoA + Cholesterol-Ester-Cis-Vac | endoplasmic reticulum | 2.3.1.26 | SOAT1 or SOAT2 | -
Steryl-Ester Acylhydrolase | H2O + Cholesterol-Ester-Cis-Vac → H+ + Cholesterol + Vaccenic Acid | endoplasmic reticulum | 3.1.1.13 | LIPA or CEL | -
Acyl Coenzyme A:Cholesterol O-Acyltransferase | Cholesterol + 9E-Octadecenoic Acid → CoA + Cholesterol-Ester-9-Octa | endoplasmic reticulum | 2.3.1.26 | SOAT1 or SOAT2 | -
Steryl-Ester Acylhydrolase | H2O + Cholesterol-Ester-9-Octa → H+ + Cholesterol + (9E)-Octadecenoic Acid | endoplasmic reticulum | 3.1.1.13 | LIPA or CEL | -
Acyl Coenzyme A:Cholesterol O-Acyltransferase | Cholesterol + (6Z,9Z)-Octadecadienoyl Coenzyme A → CoA + Cholesterol-Ester-6,9-Octa | endoplasmic reticulum | 2.3.1.26 | SOAT1 or SOAT2 | -
Steryl-Ester Acylhydrolase | H2O + Cholesterol-Ester-6,9-Octa → H+ + Cholesterol + Linoelaidic Acid (All Trans C18:2) | endoplasmic reticulum | 3.1.1.13 | LIPA or CEL | -
Acyl Coenzyme A:Cholesterol O-Acyltransferase | Cholesterol + Nonadecanoyl Coenzyme A → CoA + Cholest-5-En-3Beta-Yl Nonadecanoate | endoplasmic reticulum | 2.3.1.26 | SOAT1 or SOAT2 | -
Steryl-Ester Acylhydrolase | H2O + Cholest-5-En-3Beta-Yl Nonadecanoate → H+ + Cholesterol + Nonadecanoic Acid | endoplasmic reticulum | 3.1.1.13 | LIPA or CEL | -
Acyl Coenzyme A:Cholesterol O-Acyltransferase | Cholesterol + Arachidoyl Coenzyme A → CoA + Cholest-5-En-3Beta-Yl Eicosanoate | endoplasmic reticulum | 2.3.1.26 | SOAT1 or SOAT2 | -
Steryl-Ester Acylhydrolase | H2O + Cholest-5-En-3Beta-Yl Eicosanoate → H+ + Cholesterol + Arachidic Acid | endoplasmic reticulum | 3.1.1.13 | LIPA or CEL | -
Acyl Coenzyme A:Cholesterol O-Acyltransferase | Cholesterol + 13Z-Eicosenoyl Coenzyme A → CoA + Cholesterol-Ester-13-Eicose | endoplasmic reticulum | 2.3.1.26 | SOAT1 or SOAT2 | -
Steryl-Ester Acylhydrolase | H2O + Cholesterol-Ester-13-Eicose → H+ + Cholesterol + 13Z-Eicosenoic Acid | endoplasmic reticulum | 3.1.1.13 | LIPA or CEL | -
Acyl Coenzyme A:Cholesterol O-Acyltransferase | Cholesterol + 11Z-Eicosenoyl Coenzyme A → CoA + Cholest-5-En-3Beta-Yl (11Z-Eicosenoate) | endoplasmic reticulum | 2.3.1.26 | SOAT1 or SOAT2 | -
Steryl-Ester Acylhydrolase | H2O + Cholest-5-En-3Beta-Yl (11Z-Eicosenoate) → H+ + Cholesterol + 11-Cis-Eicosenoate | endoplasmic reticulum | 3.1.1.13 | LIPA or CEL | -
Acyl Coenzyme A:Cholesterol O-Acyltransferase | Cholesterol + 9Z-Eicosenoyl Coenzyme A → CoA + Cholesterol-Ester-9-Eicose | endoplasmic reticulum | 2.3.1.26 | SOAT1 or SOAT2 | -
Steryl-Ester Acylhydrolase | H2O + Cholesterol-Ester-9-Eicose → H+ + Cholesterol + 9Z-Eicosenoic Acid | endoplasmic reticulum | 3.1.1.13 | LIPA or CEL | -
Acyl Coenzyme A:Cholesterol O-Acyltransferase | Cholesterol + 8Z,11Z-Eicosadienoyl Coenzyme A → CoA + Cholesterol-Ester-8,11-Eico | endoplasmic reticulum | 2.3.1.26 | SOAT1 or SOAT2 | -
Steryl-Ester Acylhydrolase | H2O + Cholesterol-Ester-8,11-Eico → H+ + Cholesterol + 8Z,11Z-Eicosadienoic Acid | endoplasmic reticulum | 3.1.1.13 | LIPA or CEL | -
Acyl Coenzyme A:Cholesterol O-Acyltransferase | Cholesterol + 5Z,8Z,11Z-Eicosatrienoyl Coenzyme A → CoA + Cholesterol-Ester-5,8,11-Eico | endoplasmic reticulum | 2.3.1.26 | SOAT1 or SOAT2 | -
Steryl-Ester Acylhydrolase | H2O + Cholesterol-Ester-5,8,11-Eico → Cholesterol + 5Z,8Z,11Z-Eicosatrienoic Acid | endoplasmic reticulum | 3.1.1.13 | LIPA or CEL | -
Acyl Coenzyme A:Cholesterol O-Acyltransferase | Cholesterol + Heneicosanoyl Coenzyme A → CoA + Cholesterol-Ester-Heneico | endoplasmic reticulum | 2.3.1.26 | SOAT1 or SOAT2 | -
Steryl-Ester Acylhydrolase | H2O + Cholesterol-Ester-Heneico → H+ + Cholesterol + Heneicosanoic Acid | endoplasmic reticulum | 3.1.1.13 | LIPA or CEL | -
Acyl Coenzyme A:Cholesterol O-Acyltransferase | Cholesterol + Docosanoyl Coenzyme A → CoA + Cholest-5-En-3Beta-Yl Docosanoate | endoplasmic reticulum | 2.3.1.26 | SOAT1 or SOAT2 | -
Steryl-Ester Acylhydrolase | H2O + Cholest-5-En-3Beta-Yl Docosanoate → H+ + Cholesterol + Docosanoic Acid | endoplasmic reticulum | 3.1.1.13 | LIPA or CEL | -
Acyl Coenzyme A:Cholesterol O-Acyltransferase | Cholesterol + Docosenoyl Coenzyme A → CoA + Cholest-5-En-3B-Yl (13Z-Docosenoate) | endoplasmic reticulum | 2.3.1.26 | SOAT1 or SOAT2 | -
Steryl-Ester Acylhydrolase | H2O + Cholest-5-En-3B-Yl (13Z-Docosenoate) → H+ + Cholesterol + 13-Docosenoate | endoplasmic reticulum | 3.1.1.13 | LIPA or CEL | -
Acyl Coenzyme A:Cholesterol O-Acyltransferase | Cholesterol + 11Z-Docosenoyl Coenzyme A → CoA + Cholesterol-Ester-11-Docose | endoplasmic reticulum | 2.3.1.26 | SOAT1 or SOAT2 | -
Steryl-Ester Acylhydrolase | H2O + Cholesterol-Ester-11-Docose → H+ + Cholesterol + 11Z-Docosenoic Acid | endoplasmic reticulum | 3.1.1.13 | LIPA or CEL | -
Acyl Coenzyme A:Cholesterol O-Acyltransferase | Cholesterol + Tricosanoyl Coenzyme A → CoA + Cholesterol-Ester-Trico | endoplasmic reticulum | 2.3.1.26 | SOAT1 or SOAT2 | -
Steryl-Ester Acylhydrolase | H2O + Cholesterol-Ester-Trico → H+ + Cholesterol + Tricosanoic Acid | endoplasmic reticulum | 3.1.1.13 | LIPA or CEL | -
Acyl Coenzyme A:Cholesterol O-Acyltransferase | Cholesterol + Tetracosanoyl Coenzyme A → CoA + Cholesterol-Ester-Tetraco | endoplasmic reticulum | 2.3.1.26 | SOAT1 or SOAT2 | -
Steryl-Ester Acylhydrolase | H2O + Cholesterol-Ester-Tetraco → H+ + Cholesterol + Lignocerate | endoplasmic reticulum | 3.1.1.13 | LIPA or CEL | -
Acyl Coenzyme A:Cholesterol O-Acyltransferase | Cholesterol + Cis-15-Tetracosenoyl Coenzyme A → CoA + Cholest-5-En-3Beta-Yl (15Z-Tetracosenoate) | endoplasmic reticulum | 2.3.1.26 | SOAT1 or SOAT2 | -
Steryl-Ester Acylhydrolase | H2O + Cholest-5-En-3Beta-Yl (15Z-Tetracosenoate) → H+ + Cholesterol + Nervonic Acid | endoplasmic reticulum | 3.1.1.13 | LIPA or CEL | -
Acyl Coenzyme A:Cholesterol O-Acyltransferase | Cholesterol + Hexacosanoyl Coenzyme A → CoA + Cholesterol-Ester-Hexacosa | endoplasmic reticulum | 2.3.1.26 | SOAT1 or SOAT2 | -
Steryl-Ester Acylhydrolase | H2O + Cholesterol-Ester-Hexacosa → H+ + Cholesterol + Cerotic Acid | endoplasmic reticulum | 3.1.1.13 | LIPA or CEL | -
Acyl Coenzyme A:Cholesterol O-Acyltransferase | Cholesterol + 17Z-Hexacosenoyl Coenzyme A → CoA + Cholesterol-Ester-Hexecose | endoplasmic reticulum | 2.3.1.26 | SOAT1 or SOAT2 | -
Steryl-Ester Acylhydrolase | H2O + Cholesterol-Ester-Hexecose → H+ + Cholesterol + 17Z-Hexacosenoic Acid | endoplasmic reticulum | 3.1.1.13 | LIPA or CEL | -
Acyl Coenzyme A:Cholesterol O-Acyltransferase | Cholesterol + Stearidonoyl Coenzyme A → CoA + Cholesterol-Ester-6,9,12,15-Octa | endoplasmic reticulum | 2.3.1.26 | SOAT1 or SOAT2 | -
Steryl-Ester Acylhydrolase | H2O + Cholesterol-Ester-6,9,12,15-Octa → H+ + Cholesterol + Stearidonic Acid C18:4, N-3 | endoplasmic reticulum | 3.1.1.13 | LIPA or CEL | -
Acyl Coenzyme A:Cholesterol O-Acyltransferase | Cholesterol + (8Z,11Z,14Z,17Z)-Eicosatetraenoyl Coenzyme A → CoA + Cholesterol-Ester-8,11,14,17-Eico | endoplasmic reticulum | 2.3.1.26 | SOAT1 or SOAT2 | -
Steryl-Ester Acylhydrolase | H2O + Cholesterol-Ester-8,11,14,17-Eico → H+ + Cholesterol + Omega-3-Arachidonic Acid | endoplasmic reticulum | 3.1.1.13 | LIPA or CEL | -
Acyl Coenzyme A:Cholesterol O-Acyltransferase | Cholesterol + Eicosa-5,8,11,14,17-All-Cis-Pentaenoyl Coenzyme A → CoA + Cholest-5-En-3Beta-Yl (5Z,8Z,11Z,14Z,17Z-Eicosapentaenoate) | endoplasmic reticulum | 2.3.1.26 | SOAT1 or SOAT2 | -
Steryl-Ester Acylhydrolase | H2O + Cholest-5-En-3Beta-Yl (5Z,8Z,11Z,14Z,17Z-Eicosapentaenoate) → H+ + Cholesterol + Timnodonic Acid C20:5, N-3 | endoplasmic reticulum | 3.1.1.13 | LIPA or CEL | -
Acyl Coenzyme A:Cholesterol O-Acyltransferase | Cholesterol + Docosa-7,10,13,16,19-All-Cis-Pentaenoyl Coenzyme A → CoA + Cholest-5-En-3Beta-Yl (7Z,10Z,13Z,16Z,19Z-Docosapentaenoate) | endoplasmic reticulum | 2.3.1.26 | SOAT1 or SOAT2 | -
Steryl-Ester Acylhydrolase | H2O + Cholest-5-En-3Beta-Yl (7Z,10Z,13Z,16Z,19Z-Docosapentaenoate) → H+ + Cholesterol + Docosapentaenoic Acid | endoplasmic reticulum | 3.1.1.13 | LIPA or CEL | -
Acyl Coenzyme A:Cholesterol O-Acyltransferase | Cholesterol + (9Z,12Z,15Z,18Z,21Z)-Tetracosapentaenoyl Coenzyme A → CoA + Cholesterol-Ester-9,12,15,18,21-Tetra | endoplasmic reticulum | 2.3.1.26 | SOAT1 or SOAT2 | -
Steryl-Ester Acylhydrolase | H2O + Cholesterol-Ester-9,12,15,18,21-Tetra → H+ + Cholesterol + 9Z,12Z,15Z,18Z,21Z-Tetracosapentaenoic Acid | endoplasmic reticulum | 3.1.1.13 | LIPA or CEL | -
Acyl Coenzyme A:Cholesterol O-Acyltransferase | Cholesterol + Tetracosa-6,9,12,15,18,21-All-Cis-Hexaenoyl Coenzyme A → CoA + Cholesterol-Ester-6,9,12,15,18,21-Tetra | endoplasmic reticulum | 2.3.1.26 | SOAT1 or SOAT2 | -
Steryl-Ester Acylhydrolase | H2O + Cholesterol-Ester-6,9,12,15,18,21-Tetra → H+ + Cholesterol + 6Z,9Z,12Z,15Z,18Z,21Z-Tetracosahexaenoic Acid | endoplasmic reticulum | 3.1.1.13 | LIPA or CEL | -
Acyl Coenzyme A:Cholesterol O-Acyltransferase | Cholesterol + Cervonyl Coenzyme A → CoA + Cholest-5-En-3Beta-Yl (4Z,7Z,10Z,13Z,16Z,19Z-Docosahexaenoate) | endoplasmic reticulum | 2.3.1.26 | SOAT1 or SOAT2 | -
Steryl-Ester Acylhydrolase | H2O + Cholest-5-En-3Beta-Yl (4Z,7Z,10Z,13Z,16Z,19Z-Docosahexaenoate) → H+ + Cholesterol + Cervonic Acid, C22:6 N-3 | endoplasmic reticulum | 3.1.1.13 | LIPA or CEL | -
Acyl Coenzyme A:Cholesterol O-Acyltransferase | Cholesterol + 11Z,14Z,17Z-Eicosatrienoyl Coenzyme A → CoA + Cholesterol-Ester-11,14,17-Eico | endoplasmic reticulum | 2.3.1.26 | SOAT1 or SOAT2 | -
Steryl-Ester Acylhydrolase | H2O + Cholesterol-Ester-11,14,17-Eico → H+ + Cholesterol + 11Z,14Z,17Z-Eicosatrienoic Acid | endoplasmic reticulum | 3.1.1.13 | LIPA or CEL | -
Acyl Coenzyme A:Cholesterol O-Acyltransferase | Cholesterol + 13Z,16Z,19Z-Docosatrienoyl Coenzyme A → CoA + Cholesterol-Ester-13,16,19-Doco | endoplasmic reticulum | 2.3.1.26 | SOAT1 or SOAT2 | -
Steryl-Ester Acylhydrolase | H2O + Cholesterol-Ester-13,16,19-Doco → H+ + Cholesterol + 13Z,16Z,19Z-Docosatrienoic Acid | endoplasmic reticulum | 3.1.1.13 | LIPA or CEL | -
Acyl Coenzyme A:Cholesterol O-Acyltransferase | Cholesterol + Dihomo-Gamma-Linolenyl Coenzyme A → CoA + Cholest-5-En-3Beta-Yl (8Z,11Z,14Z-Eicosatrienoate) | endoplasmic reticulum | 2.3.1.26 | SOAT1 or SOAT2 | -
Steryl-Ester Acylhydrolase | H2O + Cholest-5-En-3Beta-Yl (8Z,11Z,14Z-Eicosatrienoate) → H+ + Cholesterol + Dihomo-Gamma-Linolenate | endoplasmic reticulum | 3.1.1.13 | LIPA or CEL | -
Acyl Coenzyme A:Cholesterol O-Acyltransferase | Cholesterol + Adrenoyl Coenzyme A → CoA + Cholest-5-En-3Beta-Yl (7Z,10Z,13Z,16Z-Docosatetraenoate) | endoplasmic reticulum | 2.3.1.26 | SOAT1 or SOAT2 | -
Steryl-Ester Acylhydrolase | H2O + Cholest-5-En-3Beta-Yl (7Z,10Z,13Z,16Z-Docosatetraenoate) → H+ + Cholesterol + Adrenic Acid | endoplasmic reticulum | 3.1.1.13 | LIPA or CEL | -
Acyl Coenzyme A:Cholesterol O-Acyltransferase | Cholesterol + (9Z,12Z,15Z,18Z)-Tetracosatetraenoyl Coenzyme A → CoA + Cholesterol-Ester-9,12,15,18-Tetraco | endoplasmic reticulum | 2.3.1.26 | SOAT1 or SOAT2 | -
Steryl-Ester Acylhydrolase | H2O + Cholesterol-Ester-9,12,15,18-Tetraco → H+ + Cholesterol + 9Z,12Z,15Z,18Z-Tetracosatetraenoic Acid | endoplasmic reticulum | 3.1.1.13 | LIPA or CEL | -
Acyl Coenzyme A:Cholesterol O-Acyltransferase | Cholesterol + Tetracosa-6,9,12,15,18-All-Cis-Pentaenoyl Coenzyme A → CoA + Cholesterol-Ester-6,9,12,15,18-Tetraco | endoplasmic reticulum | 2.3.1.26 | SOAT1 or SOAT2 | -
Steryl-Ester Acylhydrolase | H2O + Cholesterol-Ester-6,9,12,15,18-Tetraco → H+ + Cholesterol + 6Z,9Z,12Z,15Z,18Z-Tetracosapentaenoic Acid | endoplasmic reticulum | 3.1.1.13 | LIPA or CEL | -
Acyl Coenzyme A:Cholesterol O-Acyltransferase | Cholesterol + (4Z,7Z,10Z,13Z,16Z)-Docosapentaenoyl Coenzyme A → CoA + Cholesterol-Ester-4,7,10,13,16-Docosa | endoplasmic reticulum | 2.3.1.26 | SOAT1 or SOAT2 | -
Steryl-Ester Acylhydrolase | H2O + Cholesterol-Ester-4,7,10,13,16-Docosa → H+ + Cholesterol + (4Z,7Z,10Z,13Z,16Z)-Docosa-4,7,10,13,16-Pentaenoic Acid | endoplasmic reticulum | 3.1.1.13 | LIPA or CEL | -
Acyl Coenzyme A:Cholesterol O-Acyltransferase | Cholesterol + (11Z,14Z)-Icosadienoyl Coenzyme A → CoA + Cholest-5-En-3Beta-Yl (11Z,14Z-Eicosadienoate) | endoplasmic reticulum | 2.3.1.26 | SOAT1 or SOAT2 | -
Steryl-Ester Acylhydrolase | H2O + Cholest-5-En-3Beta-Yl (11Z,14Z-Eicosadienoate) → H+ + Cholesterol + 11Z,14Z-Eicosadienoic Acid | endoplasmic reticulum | 3.1.1.13 | LIPA or CEL | -
Acyl Coenzyme A:Cholesterol O-Acyltransferase | Cholesterol + 13Z,16Z-Docosadienoyl Coenzyme A → CoA + Cholest-5-En-3Beta-Yl (13Z,16Z-Docosadienoate) | endoplasmic reticulum | 2.3.1.26 | SOAT1 or SOAT2 | -
Steryl-Ester Acylhydrolase | H2O + Cholest-5-En-3Beta-Yl (13Z,16Z-Docosadienoate) → H+ + Cholesterol + 13Z,16Z-Docosadienoic Acid | endoplasmic reticulum | 3.1.1.13 | LIPA or CEL | -
Lanosterol D24-Reductase | NADP+ + 5Alpha-Cholest-7-En-3Beta-Ol ⇌ H+ + NADPH + 5Alpha-Cholesta-7,24-Dien-3Beta-Ol | endoplasmic reticulum | 1.3.1.72 | DHCR24 | 7946524
24-Dehydrocholesterol Reductase [Precursor] | FADH2 + 5Alpha-Cholesta-7,24-Dien-3Beta-Ol → FAD + 5Alpha-Cholest-7-En-3Beta-Ol | endoplasmic reticulum | 2.3.1.42 | DHCR24 or CYP7A1 | 17984220, 19520779, 19520780
Lathosterol Oxidase | Oxygen + H+ + NADPH + 5Alpha-Cholesta-7,24-Dien-3Beta-Ol → 2 H2O + NADP+ + Cholesta-5,7,24-Trien-3Beta-Ol | endoplasmic reticulum | 1.3.3.2 | SC5D | 10344195
7-Dehydrocholesterol Reductase | H+ + NADPH + Cholesta-5,7,24-Trien-3Beta-Ol → NADP+ + Desmosterol | endoplasmic reticulum | 1.3.1.21 | DHCR7 | 9465114
24-Dehydrocholesterol Reductase [Precursor] | FADH2 + Desmosterol → Cholesterol + FAD | endoplasmic reticulum | 2.3.1.42 | DHCR24 | 17984220, 19520779, 19520780
3-Beta-Hydroxysteroid-Delta (8), Delta (7)-Isomerase | Zymosterol → 5Alpha-Cholesta-7,24-Dien-3Beta-Ol | endoplasmic reticulum | 5.3.3.5 | EBP | 10391219
Delta24-Sterol Reductase | H+ + NADPH + Zymosterol → NADP+ + Cholesta-8(9)-En-3Beta-Ol | endoplasmic reticulum | 1.3.1.72 | DHCR24 | 12162789, 9291139, 9638657
C-4 Methyl Sterol Oxidase | Oxygen + 3-Keto-4-Methylzymosterol + NAD+ → H+ + CO2 + NADH + Zymosterol Intermediate 2 | endoplasmic reticulum | - | MSMO1 or NSDHL | -
C-3 Sterol Dehydrogenase (4-Methylzymosterol) | 4Alpha-Methylzymosterol-4-Carboxylate + NAD+ → H+ + CO2 + 3-Keto-4-Methylzymosterol + NADH | endoplasmic reticulum | 5.3.3.1 | NSDHL | 12829805
Presqualene Diphosphate:Farnesyl-Diphosphate Farnesyltransferase | H+ + NADPH + Presqualene Diphosphate ⇌ NADP+ + Diphosphate + Squalene | endoplasmic reticulum | 2.5.1.21 | FDFT1 | 10449533, 1527001, 7864626, 8509416
Farnesyl-Diphosphate:Farnesyl-Diphosphate Farnesyltransferase | 2 Farnesyl Diphosphate ⇌ Diphosphate + Presqualene Diphosphate | endoplasmic reticulum | 2.5.1.21 | FDFT1 | 11108725, 1527001, 17180682, 7864626, 8509416
Lecithin-Cholesterol Acyltransferase, Formation of 1-Myristoylglycerophosphocholine | Cholesterol + Phosphatidylcholine → Cholesterol Ester + 1-Myristoylglycerophosphocholine | extracellular space | 2.3.1.43 | LCAT | 22566575
Lecithin-Cholesterol Acyltransferase, Formation of 1-Oleoylglycerophosphocholine (Delta 9) | Cholesterol + Phosphatidylcholine → Cholesterol Ester + 1-Oleoylglycerophosphocholine (Delta 9) | extracellular space | 2.3.1.43 | LCAT | 22566575
Lecithin-Cholesterol Acyltransferase, Formation of 1-Oleoylglycerophosphoethanolamine (Delta 9) | Cholesterol + Phosphatidylethanolamine → Cholesterol Ester + 1-Oleoylglycerophosphoethanolamine (Delta 9) | extracellular space | 2.3.1.43 | LCAT | 22566575
Lecithin-Cholesterol Acyltransferase, Formation of 1-Palmitoleoylglycerophosphocholine (Delta 9) | Cholesterol + Phosphatidylcholine → Cholesterol Ester + 1-Palmitoleoylglycerophosphocholine (Delta 9) | extracellular space | 2.3.1.43 | LCAT | 22566575
Lecithin-Cholesterol Acyltransferase, Formation of 1-Palmitoylglycerophosphocholine | Cholesterol + Phosphatidylcholine → Cholesterol Ester + 1-Palmitoylglycerophosphocholine | extracellular space | 2.3.1.43 | LCAT | 22566575
Lecithin-Cholesterol Acyltransferase, Formation of 1-Palmitoylglycerophosphoethanolamine | Cholesterol + Phosphatidylethanolamine → Cholesterol Ester + 1-Palmitoylglycerophosphoethanolamine | extracellular space | 2.3.1.43 | LCAT | 22566575
Lecithin-Cholesterol Acyltransferase, Formation of 1-Palmitoylglycerophosphoinositol | Cholesterol + 1-Phosphatidyl-1D-Myo-Inositol → Cholesterol Ester + 1-Palmitoylglycerophosphoinositol | extracellular space | 2.3.1.43 | LCAT | 22566575
Lecithin-Cholesterol Acyltransferase, Formation of 1-Stearoylglycerophosphocholine | Cholesterol + Phosphatidylcholine → Cholesterol Ester + 1-Stearoylglycerophosphocholine | extracellular space | 2.3.1.43 | LCAT | 22566575

Subsystem: Cholesterol metabolism